Curated chemical-gene interactions, Comparative Toxicogenomics Database
Organism: Homo sapiens

Interactions in context:
- Mefenamic Acid inhibits the reaction [SULT1A1 protein results in increased sulfation of the compound] (PMID 11181495)
- SULT1A3 protein results in increased sulfation of the compound (PMID 11181495)

Compound: 6-hydroxymelatonin (MeSH C012365)
